MNXR198782: alkaline phosphatase

Reaction: aldehydo-D-glucose (MNXM1364062) + phosphate (MNXM9) = D-glucopyranose 1-phosphate (MNXM1364212) + H2O (WATER)
Mass and charge balanced.
Compounds:
- aldehydo-D-glucose (MNXM1364062; chebi:42758), C6H12O6, charge 0, SMILES O=C[C@H](O)[C@@H](O)[C@H](O)[C@H](O)CO
- phosphate (MNXM9; chebi:43474), HO4P, charge -2, SMILES [H]OP(=O)([O-])[O-]
- D-glucopyranose 1-phosphate (MNXM1364212; chebi:57629), C6H11O9P, charge -2, SMILES O=P([O-])([O-])OC1O[C@H](CO)[C@@H](O)[C@H](O)[C@H]1O
- H2O (WATER; mnx:WATER), H2O, charge 0, SMILES [H]O[H]
EC numbers: 3.1.3.1 (alkaline phosphatase); 3.1.3.23 (sugar-phosphatase); 3.1.3.29 (N-acylneuraminate-9-phosphatase)

The same reaction in each source database:
- SABIO-RK 9953: H2O + Glucose 1-phosphate = Phosphate + Glucose
